Bvht PMID:23352431
Organism: Mus musculus
Type: Gene Ontology causal activity model
Gene products: Bvht, Mesp1, Suz12

Activities:
1. activity of Bvht [mutant phenotype: PMID 23352431]
   is causally upstream of or within stem cell differentiation [mutant phenotype: PMID 23352431]

2. activity of Bvht [mutant phenotype: PMID 23352431]
   is causally upstream of or within, positive effect (+) cardiac cell fate commitment [mutant phenotype: PMID 23352431]

3. activity of Bvht [mutant phenotype: PMID 23352431]
   is causally upstream of or within, positive effect (+) gene expression [mutant phenotype: PMID 23352431] (Our analysis revealed a complex network of transcription factors that failed to activate during differentiation including key regulators of heart development that have been implicated in cardiovascular diseases such as MesP1, Hand1, Hand2, Nkx2.5, and Tbx20 as well as genes with roles in cardiomyocyte structure and function; core cardiovascular gene network)

4. activity of Bvht [mutant phenotype: PMID 23352431]
   is causally upstream of or within, positive effect (+) cardiac muscle cell differentiation [mutant phenotype: PMID 23352431]

5. protein binding, enabled by Bvht [physical interaction: PMID 23352431]
   input: Suz12 [PMID 23352431]

6. activity of Mesp1 [mutant phenotype: PMID 23352431]
   is causally upstream of or within gene expression [mutant phenotype: PMID 23352431]

7. RNA binding, enabled by Suz12 [physical interaction: PMID 23352431]
   input: Bvht [PMID 23352431]